# SMb21598 regulon

Organism: Mesorhizobium loti MAFF303099
Source: RegPrecise 3
Regulator type: Transcription factor
Size: 3 genes in 2 operons
Method: comparative genomics reconstruction; positions are relative to the first gene's start codon

Regulated operons:
Operon SMb21598
  Sites: CGCCGTAAACGTTTTCCGTA at -134 (score 5.4); TTCCGTAAACGTTTACGAGA at -121 (score 6.8)
  SMb21598 (mlr1512): Transcriptional regulator for sugar utilization, LacI family
Operon COG0673-COG1082
  Site: TCTCGTAAACGTTTACGGAA at -88 (score 6.5)
  COG0673 (mll1511): Predicted dehydrogenases and related proteins
  COG1082 (mll1509): Sugar phosphate isomerases/epimerases

Biological process: Sugar utilization
Regulator family: LacI
Regulator locus tag: mlr1512
Regulog: SMb21598 - Rhizobiales
